Organism: Pseudoalteromonas haloplanktis TAC125
Source: RegPrecise 3
Regulator type: Transcription factor
Regulation mode: repressor
Size: 1 genes in 1 operons
Method: comparative genomics reconstruction; positions are relative to the first gene's start codon

Regulated operons:
- rpoH. Site: TTAGCACTCTTAGGTAAAGAGTGCTAA at -60 (score 8.1). Genes: rpoH (PSHAa0357): Heat shock response RNA polymerase sigma factor RpoH (Sigma 32).

Regulon: HrcA regulon
Biological process: Heat shock response
Effector: Heat shock
Regulator family: HrcA
Regulator locus tag: PSHAa1221
Regulog: HrcA - Alteromonadales
